Pathway: protoporphyrin-IX biosynthesis
Organism: Anaeromyxobacter dehalogenans (strain ATCC BAA-258 / DSM 21875 / 2CP-1)

Class: Porphyrin-containing compound metabolism

Sub-pathway: 5-aminolevulinate from L-glutamyl-tRNA(Glu)
Step 2 of 2: Glutamate-1-semialdehyde 2,1-aminomutase, gene hemL (A2cp1_4499), UniProt B8JCU6, EC 5.4.3.8
  (S)-4-amino-5-oxopentanoate = 5-aminolevulinate [RHEA:14265]
  Cofactors: pyridoxal 5'-phosphate
  Location: Cytoplasm
  Evidence for the pathway: by sequence model
